MNXR104803: Exchange of 3Alpha, 7Alpha, 12Alpha-Trihydroxy-5Beta-Cholestanoate

Reaction: (25R)-3alpha,7alpha,12alpha-trihydroxy-5beta-cholestan-26-oate (MNXM730275) [side 1] = (25R)-3alpha,7alpha,12alpha-trihydroxy-5beta-cholestan-26-oate (MNXM730275) [side 2]
Mass and charge balanced. Transport between compartments.
Compounds:
- (25R)-3alpha,7alpha,12alpha-trihydroxy-5beta-cholestan-26-oate (MNXM730275; chebi:58734), C27H45O5, charge -1, SMILES C[C@H](CCC[C@@H](C)[C@H]1CC[C@H]2[C@@H]3[C@H](O)C[C@@H]4C[C@H](O)CC[C@]4(C)[C@H]3C[C@H](O)[C@]12C)C(=O)[O-]

The same reaction in each source database:
- BiGG EX_thcholstoic_e (Exchange of 3Alpha, 7Alpha, 12Alpha-Trihydroxy-5Beta-Cholestanoate): 3alpha,7alpha,12alpha-Trihydroxy-5beta-cholestanoate [model boundary] = 3alpha,7alpha,12alpha-Trihydroxy-5beta-cholestanoate [extracellular]
- BiGG HMR_1620 (Cholate Coenzyme A Ligase): 3alpha,7alpha,12alpha-Trihydroxy-5beta-cholestanoate [mitochondrion] = 3alpha,7alpha,12alpha-Trihydroxy-5beta-cholestanoate [cytosol]
- BiGG HMR_1623 (HMR 1623): 3alpha,7alpha,12alpha-Trihydroxy-5beta-cholestanoate [peroxisome] = 3alpha,7alpha,12alpha-Trihydroxy-5beta-cholestanoate [cytosol]
- BiGG SK_thcholstoic_c (Sink for 3Alpha, 7Alpha, 12Alpha-Trihydroxy-5Beta-Cholestanoate): 3alpha,7alpha,12alpha-Trihydroxy-5beta-cholestanoate [model boundary] = 3alpha,7alpha,12alpha-Trihydroxy-5beta-cholestanoate [cytosol]
- BiGG THCHOLSTOICtm (Lipid, flip-flop intracellular transport): 3alpha,7alpha,12alpha-Trihydroxy-5beta-cholestanoate [peroxisome] = 3alpha,7alpha,12alpha-Trihydroxy-5beta-cholestanoate [mitochondrion]
- BiGG r1013 (Transport reaction): 3alpha,7alpha,12alpha-Trihydroxy-5beta-cholestanoate [endoplasmic reticulum] = 3alpha,7alpha,12alpha-Trihydroxy-5beta-cholestanoate [cytosol]
- VMH HMR_1620: 3alpha,7alpha,12alpha-Trihydroxy-5beta-cholestanoate [cytosol] => 3alpha,7alpha,12alpha-Trihydroxy-5beta-cholestanoate [mitochondrion]
- VMH HMR_1623: 3alpha,7alpha,12alpha-Trihydroxy-5beta-cholestanoate [cytosol] => 3alpha,7alpha,12alpha-Trihydroxy-5beta-cholestanoate [peroxisome]
- VMH THCHOLSTOICtm: 3alpha,7alpha,12alpha-Trihydroxy-5beta-cholestanoate [mitochondrion] => 3alpha,7alpha,12alpha-Trihydroxy-5beta-cholestanoate [peroxisome]
- VMH r1013: 3alpha,7alpha,12alpha-Trihydroxy-5beta-cholestanoate [cytosol] => 3alpha,7alpha,12alpha-Trihydroxy-5beta-cholestanoate [endoplasmic reticulum]
